Trip4: innate immunity interactions
Curated in InnateDB. Organism: Mus musculus.

- Stat4 interacts with Trip4 (transcriptional regulation; Trip4 dna). chromatin immunoprecipitation array, CD4-positive helper T cell, PMID 19710469